PI3K pathway activates different processes that regulate proliferation, apoptosis and migration
PI3Kinase signaling in glioblastoma. M. M. Lino, et al. J Neurooncol. 2011 Jul;103(3):417-427. PMC3116122, F1

The PI3K pathway activates different processes that regulate proliferation, apoptosis and migration. Schematic representation of the signaling pathway activated by receptor tyrosine kinase (RTK) and the PI3K downstream activation. Designed by www.lebensart003.com

Text mining of the figure suggests these Homo sapiens genes: EGFR, PDK1, RHO, MDM2, BAD, PTEN, MTOR
